Reaction: RX (MNXM1107595) + glutathione (MNXM490899) = a halide anion (MNXM727915) + an S-substituted glutathione (MNXM734335)
Not balanced or not checked.
Compounds:
- RX (MNXM1107595; chebi:17792)
- glutathione (MNXM490899; chebi:57925), C10H16N3O6S, charge -1, SMILES [NH3+][C@@H](CCC(=O)N[C@@H](CS)C(=O)NCC(=O)[O-])C(=O)[O-]
- a halide anion (MNXM727915; chebi:16042)
- an S-substituted glutathione (MNXM734335; chebi:90779), C10H15N3O6S*, charge -1, SMILES [*]SC[C@H](NC(=O)CC[C@H]([NH3+])C(=O)[O-])C(=O)NCC(=O)[O-]

The same reaction in each source database:
- Rhea: RX + glutathione = an S-substituted glutathione + a halide anion + H(+)

Names: glutathione transferase
EC numbers: 2.5.1.18 (glutathione transferase)
Source identifiers: Rhea 16437
MetaNetX MNXR165804
